Target: ADAT1
Organism: Homo sapiens
Identifier: Q9BUB4
Protein name: tRNA-specific adenosine deaminase 1

Regulation collected from pathway and interaction resources:
- STAT6 (Signal transducer and activator of transcription 6) regulates transcription of ADAT1 [PAZAR; PMID 21828071]

Intercellular roles and location: intracellular